Organism: Homo sapiens

Regulation collected from pathway and interaction resources:
1. AR (Androgen receptor) regulates transcription of [this gene product] [HTRIdb; PMID 20610535]
2. FOXP3 (Forkhead box protein P3) regulates transcription of [this gene product] [HTRIdb; PMID 20554955]
3. Binding partners, no direction known: BNIP3 [HINT, IntAct; PMID 27499296, 33961781, 32296183]

Intercellular roles and location: intracellular

Target: PPTC7
Identifier: Q8NI37
Protein name: Protein phosphatase PTC7 homolog